Organism: Shewanella pealeana (strain ATCC 700345 / ANG-SQ1)

Member: tRNA (guanine-N(7)-)-methyltransferase, gene trmB (Spea_1109), UniProt A8H1J9, EC 2.1.1.33
  guanosine(46) in tRNA + S-adenosyl-L-methionine = N(7)-methylguanosine(46) in tRNA + S-adenosyl-L-homocysteine [RHEA:42708]
  Function: Catalyzes the formation of N(7)-methylguanine at position 46 (m7G46) in tRNA.
  Evidence for the pathway: by sequence model

Pathway: N(7)-methylguanine-tRNA biosynthesis (trna modification) in Shewanella pealeana (strain ATCC 700345 / ANG-SQ1).
